# Ajuba-Crebbp-Pparg complex
Organism: Mus musculus
Source: CORUM 5.0

Subunits:
1. Ajuba
2. Crebbp
3. Pparg